Organism: Cryptosporidium parvum Iowa II
Source: Library of Apicomplexan Metabolic Pathways (LAMP)

Enzymes:
- 3-dehydrosphinganine reductase; EC Number: 1.1.1.102; Gene id: Absent
- Oxidoreductase; EC Number: 1.14.-.-; Gene id: Absent
- Sphingosine N-acyltransferase; EC Number: 2.3.1.24; Gene id: Absent
- Serine C-palmitoyltransferase; EC Number: 2.3.1.50; Gene id: Absent
- Ceramide glucosyltransferase; EC Number: 2.4.1.80; Gene id: cgd5_2040
- UTP-glucose-1-phosphate uridylyltransferase; EC Number: 2.7.7.9; Gene id: cgd4_810
- Sphingomyelin phosphodiesterase; EC Number: 3.1.4.12; Gene id: cgd6_2290
- Long-chain-fatty-acid-CoA ligase; EC Number: 6.2.1.3; Gene id: cgd3_640
- Long-chain-fatty-acid-CoA ligase; EC Number: 6.2.1.3; Gene id: cgd4_3400
- Long-chain-fatty-acid-CoA ligase; EC Number: 6.2.1.3; Gene id: cgd5_3200
- Neutral-sphingomyelinase activator; EC Number: none; Gene id: cgd4_3390
- Glycolipid transfer protein; EC Number: none; Gene id: cgd5_3550

Pathway name: Sphingomyelin and ceramide metabolism (salvage of sphingomyelin)

Sphingolipids are a class of lipids which possesses sphingoid bases such as sphingosine as backbone. Like other membrane phospholipids, sphingolipids are ampipathic possessing hydrophilic heads and hydrophobic tails. Sphingolipids are important in various cell signalling processes as first and second messengers including cell proliferation, differentiation and apoptosis in higher eukaryotes. They are also important constituents of lipid rafts of cell membranes. The simplest sphingolipid is ceramide which has very limited hydrophilicity as it only has 2 hydroxyl groups and no other polar groups are present. In addition to its role in signalling processes, it is also the precursor for the biosynthesis of other complex sphingolipids [1]. Animals possess two different types of these complex sphingolipids, which are sphiongophospholipids and glycosphingolipids respectively. The main sphingophospholipid in mammals is sphingomyelin. Sphingomyelin possesses a phosphocholine group attached to the ceramide backbone. The glycosphingolipids are molecules which have sugar residues attached to the ceramide backbone. The three different types of glycosphingolipids are cerebrosides (1 sugar moiety attached to hydroxyl-group in ceramide), globosides (more than 1 sugar groups attached to ceramide) and gangliosides (at least 1 N-acetylneuraminic acid residue is attached to the sugar chain). In contrast to animals, inositol phosphorylceramide is generated from ceramide in plants, fungi and kinetoplastids such as Trypanosoma and Leishmania [2].
The apicomplexan parasites Plasmodium falciparum and Toxoplasma gondii can de novo synthesise sphingomyelin and glucosylceramide. In addition, they also utilise ceramide derived from host sphingolipids via the action of the enzyme sphingomyelinase (sphingomyelin phosphodiesterase). There are biochemical evidences available for P. falciparum to suggest the importance of both de novo synthesis [3, 4] and salvage [4, 5] mechanisms. The depletion of glucosylceramides and inhibition of intra-erythrocyte parasite growth with ceramide glucosyltransferase (glucosylceramide synthase) inhibitor threo-PPMP in P. falciparum suggests the importance of glucosylceramide synthesis [6].
The analysis of Cryptosporidium muris genome shows that it possesses the enzymes for the de novo synthesis of ceramide. The sphingolipid desaturase, the oxidoreductase enzyme in the ceramide synthesis is missing in the gene models as in P. falciparum. Although the enzymes for ceramide and glucosylceramide synthesis are present, the enzymes which catalyse synthesis of sphingomyelin from ceramide such as sphingomyelin synthase and ceramide cholinephosphotransferase are absent in C. muris. The enzyme sphingomyelinase catalysing salvage of host sphingomyelin into ceramide is also present. This suggests that C. muris can only acquire sphingomyelin from host and cannot synthesise de novo. In contrast, the Cryptosporidium species that infect the epithelial cells of small intestine such as C. parvum and C. hominis do not possess the enzymes for the de novo synthesis of ceramide from fatty acids. They possess sphingomyelinase and glucosylceramide synthase enzymes suggesting the ability to salvage host sphingomyelin and convert them to ceramide and glucosylceramide. This suggests that inhibition of the enzyme glucosylceramide is a potential drug target for Cryptosporidium infections.

Sources and fates of metabolites:
- substrate Glucose-1P, from Glycolysis
- product Choline phosphate, used in Phosphatidylcholine metabolism
- substrate Sphingomyelin, from Host
- product Glucosylceramide, used in Membranes
